Pathway figure: Over-expressed genes of Basal-like samples in p53 signaling pathway
Paper: Analysis of breast cancer subtypes by AP-ISA biclustering. Liying Yang, et al. BMC Bioinformatics. 2017;18:481. PMC5686903, F2
Possible Homo sapiens genes, matched automatically to the figure's text: CDK4, CDK2, ATM, ATR, FAS, BID, MYC, CASP3, CASP9, MDM2, PERP, TSC2, PTEN, SIAH1, COP1

Caption: Over-expressed genes of Basal-like samples in p53 signaling pathway. Some over-expressed genes in Basal-like were found to be significantly enriched for the pathway genes (p = 3.15E-05). Pathway and graphics were taken from the Kyoto Encyclopedia of Genes and Genomes (KEGG) database
